Target: CHEBI:166824+CHEBI:53000+HLA-DOA+HLA-DQB1
Organism: Homo sapiens
Identifier: complex of CHEBI:166824_CHEBI:53000_P01920_P06340

Regulation collected from pathway and interaction resources:
- LAG3 (Lymphocyte activation gene 3 protein) inhibits CHEBI:166824+CHEBI:53000+HLA-DOA+HLA-DQB1 [SIGNOR; PMID 35413245]